Ortholog: tousled-like kinase
KEGG ortholog K08864
Symbol: TLK
EC: 2.7.11.1

[Diseases]
Autosomal dominant intellectual developmental disorder (H00773)

[Functional classification]
KEGG Orthology (KO) > Brite Hierarchies > Protein families: metabolism > Protein kinases
Enzymes > 2. Transferases > 2.7  Transferring phosphorus-containing groups > 2.7.11  Protein-serine/threonine kinases > 2.7.11.1  non-specific serine/threonine protein kinase
Protein kinases > Serine/threonine kinases: Other > TLK family

[Genes in model organisms]
Homo sapiens (human): TLK2, TLK1
Mus musculus (house mouse): Tlk1, Tlk2
Drosophila melanogaster (fruit fly): Tlk
Caenorhabditis elegans (nematode): tlk-1
Arabidopsis thaliana (thale cress): TSL
Rattus norvegicus (rat): Tlk2, Tlk1
Danio rerio (zebrafish): tlk1b, tlk2, tlk1a
Oryza sativa japonica (Japanese rice): 4334117

[References]
Yamakawa A et al. cDNA cloning and chromosomal mapping of genes encoding novel protein kinases termed PKU-alpha and PKU-beta, which have nuclear localization signal. Gene 202:193-201 (1997) PMID:9427565
